NT5C1B (Homo sapiens): relations recorded in Comparative Toxicogenomics Database

NT5C1B is affected by (+)-catechin [PMID 24763279]; 4,4'-sulfonyldiphenol [PMID 31601247]; aflatoxin B1 [PMID 27153756]; bisphenol A [PMID 31601247]; fulvestrant [PMID 31601247]; valproic acid [PMID 29154799].